Organism: Bos taurus
Type: enzyme
General function: Energy production and conversion
Specific function: Core subunit of the mitochondrial membrane respiratory chain NADH dehydrogenase (Complex I) that is believed to belong to the minimal assembly required for catalysis. Complex I functions in the transfer of electrons from NADH to the respiratory chain. The immediate electron acceptor for the enzyme is believed to be ubiquinone.

## Associated metabolites
Ubiquinol; QH2; NADH; Ubiquinone; Ubiquinol-6

Protein: NADH-ubiquinone oxidoreductase chain 5 (gene ND5, UniProt Q45LV9, BMDBP00327)